Candidate Drosophila melanogaster genes, from OCR of the figure and alias matching: tin, On, Off

Caption: JAK/Stat signaling regulates phase 3 tin expression. During St10, the JAK/Stat pathway is active in one region of each mesoderm segment (dark blue) and largely inactive in the opposing region (light blue). The Tin-responsive Stat92E mesoderm enhancer contains an SCBS (see Fig. S4 and Table S1 in the supplementary material) and directs segmental expression at St10 (). Upd and Upd2 activate the JAK/Stat pathway and induce phosphorylation of maternally contributed Stat92E (M-Stat). Tin and M-Stat co-activate zygotic expression of Stat92E, which induces segmental expression of the E(spl)-C gene HLHm5. HLHm5 then represses tin to establish the phase 3 expression pattern in the dorsal mesoderm. tin expression is sustained in the region of the segment where JAK/Stat signaling is not active. Images on the right show Phase-2 and Phase-3 Tin expression. Embryos are oriented with anterior to the left.
Paper: JAK/Stat signaling regulates heart precursor diversification in Drosophila. Aaron N. Johnson, et al. Development. 2011 Nov 1;138(21):4627-4638. PMC3190381, Fig. 7
Pathway figure: JAK/Stat signaling regulates phase 3 tin expression
